Regulated entity: XRN2
Type: protein
Organism: Homo sapiens
Identifier: Q9H0D6
Protein name: 5'-3' exoribonuclease 2

Curated causal relations that act on it:
CDK7 (Cyclin-dependent kinase 7) up-regulates the activity of XRN2 by phosphorylation at Thr439 (FTPSGILtPHALGSR).
  Evidence (PMID 26728557; Homo sapiens): CDKs and Xrn2 phosphorylation promote transcription termination.   Cdk7 phosphorylated Xrn2-Thr439 but was less efficient than Cdk9.  

CDK9 (Cyclin-dependent kinase 9) up-regulates the activity of XRN2 by phosphorylation at Thr439 (FTPSGILtPHALGSR).
  Evidence (PMID 26728557; in vitro): Among the RNA processing factors phosphorylated by Cdk9 was the 5'-to-3' "torpedo" exoribonuclease Xrn2, required in transcription termination by Pol II, which we validated as a bona fide P-TEFb substrate in vivo and in vitro. Phosphorylation by Cdk9 or phosphomimetic substitution of its target residue, Thr439, enhanced enzymatic activity of Xrn2 on synthetic substrates in vitro.

RNF8 (E3 ubiquitin-protein ligase RNF8) up-regulates the activity of XRN2 by ubiquitination.
  Evidence (PMID 37697435; Homo sapiens): Mechanistically, RNF8 interacts with XRN2, which is crucial for transcription termination and R-loop resolution. We report that RNF8 ubiquitylates XRN2 to facilitate its recruitment to R-loop-prone genomic loci and that RNF8 deficiency in BRCA1-mutant breast cancer cells decreases XRN2 occupancy at R-loop-prone sites, thereby promoting R-loop accumulation, transcription-replication collisions, excessive genomic instability, and cancer cell death.